Subunit: SMYD3
Organism: Homo sapiens

Complexes listed under this subunit:
1. FLT1, SMYD3 [PDB; PDB:5ex3]
2. SMYD3 x2 [PDB, hu.MAP2; PDB:3oxf, PDB:3ru0]